Curated chemical-gene interactions, Comparative Toxicogenomics Database
Organism: Homo sapiens

The compound results in increased activity of protein:
- CYP3A4 (PMID 22178124)

The compound results in increased expression of mRNA:
- CYP3A4 (PMID 22178124)

The compound results in decreased expression of protein:
- TYMS (PMID 39949800)

Interactions in context:
- the compound promotes the reaction [CYP3A4 protein results in increased metabolism of Midazolam] (PMID 22178124)
- CYP3A4 protein results in increased metabolism of the compound (PMID 22178124)
- Ketoconazole inhibits the reaction [CYP3A4 protein results in increased metabolism of the compound] (PMID 22178124)

Effects on cell and tissue processes:
- the compound results in increased negative regulation of cell population proliferation, in Hep G2 Cells (PMID 39949800)
- the compound results in increased negative regulation of cell population proliferation, in Liver, Tumor Cells, Cultured (PMID 39949800)

Compound: bufogenin (MeSH C005734)
